pathway: Glycerolipid metabolism

ModelSEED model template for Gram-positive bacteria, version 7. Each reaction is followed by the functional roles that bring it into a model.

NAD + Glycerol <=> NADH + H+ + D-Glyceraldehyde (rxn00763; conditional)
  requires: Alcohol dehydrogenase (EC 1.1.1.1)
ATP + Glycerol => ADP + H+ + Glycerol-3-phosphate (rxn00615; conditional)
  requires: Glycerol kinase (EC 2.7.1.30)
H2O + Glycerol-3-phosphate => Phosphate + Glycerol (rxn00610; conditional)
NAD + Glycerol <=> NADH + H+ + Glycerone (rxn00762; conditional)
  requires: Glycerol dehydrogenase (EC 1.1.1.6)
NADP + Glycerol <=> NADPH + H+ + Glycerone (rxn00764; conditional)
NADP + Glycerol <=> NADPH + H+ + D-Glyceraldehyde (rxn00765; conditional)
Glycerol => H2O + 3-Hydroxypropanal (rxn00768; conditional)
  requires: Glycerol dehydratase large subunit (EC 4.2.1.30) AND Glycerol dehydratase medium subunit (EC 4.2.1.30) AND Glycerol dehydratase small subunit (EC 4.2.1.30)
NAD + 1,3-Propanediol <=> NADH + H+ + 3-Hydroxypropanal (rxn02235; conditional)
  requires: 1,3-propanediol dehydrogenase (EC 1.1.1.202)
H2O + NAD + D-Glyceraldehyde => NADH + 2 H+ + Glycerate (rxn01286; conditional)
  requires: Aldehyde dehydrogenase (EC 1.2.1.3) OR (Aldehyde dehydrogenase AND NAD-dependent aldehyde dehydrogenases AND NAD-dependent aldehyde dehydrogenase AND aldehyde dehydrogenase family protein)
ATP + H+ + Glyceride => ADP + 1-Acyl-sn-glycerol 3-phosphate (rxn01992; conditional)
UDP-glucose + Glcbeta1->3acyl2Gro <=> UDP + Diglucosyl-diacylglycerol (rxn06671; conditional)
CMP-N-acetylneuraminate + MGDG <=> CMP + H+ + 1,2-Diacyl-3-[3-(alpha-D-N-acetylneuraminyl)-beta-D-galactosyl]-sn- glycerol (rxn06388; conditional)
UDP-galactose + MGDG <=> UDP + DGDG (rxn06700; conditional)
H2O + DGDG <=> Galactose + MGDG (rxn11609; conditional)
2 MGDG <=> Galbeta1->3acyl1Gro + acyl1->6Galbeta1->3acyl2Gro (rxn06704; conditional)